MNXR155136: Transport of 5Beta-Cholestane-3Alpha, 7Alpha, 12Alpha, 24S, 25-Pentol, Atiport with Bicarbonate

Reaction: hydrogencarbonate [side 1] + Cholestane-3,7,12,24,25-pentol [side 2] = hydrogencarbonate [side 2] + Cholestane-3,7,12,24,25-pentol [side 1]
Mass and charge balanced. Transport between compartments.
Compounds:
- hydrogencarbonate (MNXM1094693; chebi:17544), CHO3, charge -1, SMILES [H]OC(=O)[O-]
- Cholestane-3,7,12,24,25-pentol (MNXM1105771; chebi:172123), C27H48O5, charge 0, SMILES C[C@H](CC[C@H](O)C(C)(C)O)[C@H]1CC[C@H]2[C@@H]3[C@H](O)C[C@@H]4C[C@H](O)CC[C@]4(C)[C@H]3C[C@H](O)[C@]12C

The same reaction in each source database:
- BiGG CE1273t2 (Transport of 5Beta-Cholestane-3Alpha, 7Alpha, 12Alpha, 24S, 25-Pentol, Atiport with Bicarbonate): Bicarbonate [cytosol] + 5beta-cholestane-3alpha,7alpha,12alpha,24S,25-pentol [extracellular] = Bicarbonate [extracellular] + 5beta-cholestane-3alpha,7alpha,12alpha,24S,25-pentol [cytosol]
- VMH CE1273t2: Bicarbonate [extracellular] + 5beta-cholestane-3alpha,7alpha,12alpha,24S,25-pentol [cytosol] => Bicarbonate [cytosol] + 5beta-cholestane-3alpha,7alpha,12alpha,24S,25-pentol [extracellular]
